# pyruvate dehydrogenase kinase 2
Class: enzyme
Family: PDHK family
Genes: human PDK2; mouse Pdk2; rat Pdk2

Ligands:
- AZD7545 (inhibitor, inhibition; pIC50 8.2; human; PMID 14641019)
- VER-246608 (inhibitor, inhibition, family selective; pIC50 7.1; human; PMID 25404640)